Ortholog: photosynthetic reaction center PufX protein
KEGG ortholog K13994
Symbol: pufX

Pathways
Two-component system (map02020)
